# NS-49
Type: synthetic organic

Targets:
α1A-adrenoceptor [ADRA1A] (agonist, partial agonist; pKi 6.2; human; PMID 8719417)
α1B-adrenoceptor [ADRA1B] (agonist, partial agonist; pKi 5.1; human; PMID 8719417)
α1D-adrenoceptor [ADRA1D] (agonist, partial agonist; pKi 5.4; human; PMID 8719417)